CASP3 (Homo sapiens): relations recorded in Comparative Toxicogenomics Database (part 2 of 4)
This database curates links between chemicals and genes. Its gene-to-gene pairs are inferred by rule, often only because both genes are linked to the same chemical, so the cited papers may not show a direct effect.

CASP3 has its state changed by ODC1 [PMID 19464277, 21523861, 23660334, 26884717]; OGA; OPA1 [PMID 31705926]; OTUB1 [PMID 12140745, 16322078, 17263905, 18594523, 21187080, 24036456 and 2 more]; PAEP [PMID 15852231, 23482746]; PAK1 [PMID 12855698, 19464277, 23660334, 26884717]; PAPPA [PMID 20130263, 23482746]; PARK7 [PMID 12140745, 18331584, 18594523, 24036456]; PARP1 [PMID 22523229, 26335980]; PDGFA [PMID 19201774, 19464277, 23660334, 25094029, 26884717]; PDGFB [PMID 11710721, 19464277, 21251946, 23660334, 26884717]; PDGFRB [PMID 12140745, 18594523, 19464277, 23660334, 24036456, 26884717 and 1 more]; PFKL [PMID 35530161]; PGAM5 [PMID 37156403]; PHLPP1 [PMID 34182063]; PIK3C3 [PMID 20104024]; PIK3CA [PMID 10222263, 15126337, 25601987]; PIK3R1 [PMID 19464277, 23660334, 26884717, 28836394]; PINK1 [PMID 19464277, 20547144, 23660334, 26884717, 30707903, 32001317]; PKM [PMID 17309078, 18004065, 22524206, 22574221, 23453443, 24349266 and 9 more]; PLA2G5 [PMID 9495842, 19540902, 19720122, 27916511]; PLD1 [PMID 17640750, 25094029]; PLD2 [PMID 16118212, 17640750, 25094029, 28275691, 35385781]; PNP [PMID 12928150, 14674888, 17553788, 19248796, 20083129, 22387748 and 4 more]; PNPLA6 [PMID 20603202, 23776099].
CASP3 has its state changed by POMC [PMID 19489000, 21332028, 23482746]; PON1 [PMID 12140745, 12615663, 16229851, 16331452, 18594523, 20079818 and 3 more]; PON2 [PMID 9329371, 16185677, 17309078, 18004065, 22524206, 23453443 and 9 more]; PON3 [PMID 12140745, 18594523, 20079818, 24036456]; POR [PMID 9989825, 10936186, 12672908, 14505808, 14753751, 15242773 and 38 more]; PPARA [PMID 16917840, 17309078, 18004065, 20404010, 22524206, 23453443 and 9 more]; PPARD [PMID 35955783]; PPARG [PMID 10222263, 12044893, 15126337, 15703382, 16135400, 16242776 and 33 more]; PPCDC [PMID 16472982, 16799065, 19887557, 23720494, 29115570]; PRDX1 [PMID 9989825, 10936186, 12672908, 14505808, 14753751, 15242773 and 37 more]; PRDX2 [PMID 20347000]; PRDX6 [PMID 19464277, 21166495, 23660334, 26884717]; PRKAA1 [PMID 10222263, 15126337, 16380484, 17916771, 19442239, 19464277 and 4 more]; PRKAA2 [PMID 16946128, 19464277, 20554909, 21145922, 23660334, 26472149 and 14 more]; PRKCD [PMID 9765224, 9989825, 10936186, 12672908, 14505808, 14673001 and 40 more]; PRKDC [PMID 18508926]; PRKN [PMID 15198987, 19464277, 23660334, 26070385, 26884717, 30144575 and 1 more]; PRL [PMID 2943108, 10222263, 12650681, 15126337, 15615701, 19095654 and 7 more]; PRNP [PMID 9989825, 10936186, 12672908, 14505808, 14753751, 15242773 and 38 more]; PRODH [PMID 16303758, 19464277, 23660334, 26884717]; PSEN1 [PMID 16472982, 16799065, 16946128, 19887557, 20554909, 21239495 and 15 more]; PSMB9 [PMID 35506645]; PTEN [PMID 17684018]; PTGDS [PMID 15703382, 16135400, 16242776, 16291826, 16386710, 16568081 and 9 more]; PTGES [PMID 17369862, 19428335, 20042640, 25094029].
CASP3 has its state changed by PTGES2 [PMID 25094029]; PTGES3 [PMID 19464277, 23660334, 26884717, 30204910]; PTGS1 [PMID 10231640, 10718109, 14508638, 15703382, 16135400, 16242776 and 15 more]; PTGS2 [PMID 7575673, 8621535, 8662662, 9266823, 9705326, 10222263 and 58 more]; PTK2 [PMID 19464277, 21652541, 23566959, 23660334, 26884717]; PTMA [PMID 12140745, 18594523, 19442654, 19464277, 23660334, 24036456 and 1 more]; PTPRD [PMID 16946128, 20554909, 26472149, 26867688, 27187980, 27281273 and 10 more]; RAC1 [PMID 10973919, 12719791, 16150460, 17950325, 19464277, 23660334 and 1 more]; RAD50 [PMID 21520325, 23482746]; RAF1 [PMID 27222248]; RAPGEF3 [PMID 21745194]; RASSF1 [PMID 21880625]; RBP4 [PMID 17309078, 18004065, 22524206, 23453443, 24349266, 24451382 and 8 more]; RDH10 [PMID 15703382, 16135400, 16242776, 16291826, 16568081, 16826196 and 8 more]; REG3A [PMID 37209277]; RELA [PMID 27323860]; RETN [PMID 14671216, 17309078, 18004065, 22524206, 23453443, 24349266 and 8 more]; RFK [PMID 12140745, 18594523, 21308351, 24036456]; RIPK1 [PMID 21362627]; RNASEL [PMID 17309078, 18004065, 22524206, 23453443, 24349266, 24451382 and 8 more]; RNF34 [PMID 16407826]; RNF7 [PMID 17240529, 19464277, 23660334, 26884717]; S100A11 [PMID 25940438]; S100A7 [PMID 18194266, 19464277, 23660334, 26884717]; S100B [PMID 16376947, 17103373, 19464277, 23660334, 26884717].
CASP3 has its state changed by SCO1 [PMID 21563821, 23793354, 29115570]; SCO2 [PMID 21563821, 23345593, 23793354, 29115570]; SDR16C5 [PMID 15703382, 16135400, 16242776, 16291826, 16568081, 16826196 and 8 more]; SELENBP1 [PMID 23720494, 23793354, 29115570]; SELENOK [PMID 16962588, 19464277, 23660334, 26884717]; SELENOP [PMID 21967774, 29115570]; SERPINA1; SFRP5 [PMID 19464277, 23660334, 26884717, 28834606]; SFTPC; SGK2 [PMID 17309078, 18004065, 22524206, 23453443, 24204015, 24349266 and 8 more]; SIRT1 [PMID 20844277, 23257246, 24451382, 24557422, 25094029, 34333021 and 1 more]; SIRT3 [PMID 19464277, 23660334, 26884717, 27125970]; SIRT6 [PMID 9989825, 10936186, 12672908, 14505808, 14753751, 15242773 and 34 more]; SLC10A1 [PMID 15767249, 16322111, 29024779]; SLC11A2 [PMID 12220667, 12388109, 16039939, 16472982, 16785314, 16799065 and 39 more]; SLC13A5 [PMID 16917840, 32634519]; SLC14A1 [PMID 16005713, 17653085, 21256917, 23696560, 29228353, 31597699]; SLC14A2 [PMID 16005713, 17653085, 21256917, 23696560, 29228353, 31597699]; SLC16A1 [PMID 12893773, 15173093, 15177505, 15213223, 19023563, 20346929 and 2 more]; SLC18A2 [PMID 15198987, 17603292, 18533268, 29908239]; SLC19A1 [PMID 16750224, 16900951, 17325736, 18483502, 23836430, 25078587 and 3 more]; SLC19A3 [PMID 18037221, 19466539, 20600802, 21906609, 22278385, 23201480 and 24 more]; SLC22A1 [PMID 9260930, 11388889, 12110607, 12672908, 12874837, 14505808 and 94 more]; SLC22A11 [PMID 20639259, 32971237, 35066053, 37044272]; SLC22A12 [PMID 20639259, 32971237, 35066053, 37044272].
CASP3 has its state changed by SLC22A2 [PMID 9260930, 12110607, 15251863, 15496291, 16006492, 16141367 and 39 more]; SLC22A23 [PMID 18037221, 19466539, 20600802, 22278385, 23201480, 23997112 and 21 more]; SLC22A3 [PMID 9830022, 10966924, 12110607, 12411423, 15198987, 16141367 and 35 more]; SLC22A4 [PMID 11779855, 15555623, 15557793, 15703961, 15799720, 15868924 and 90 more]; SLC22A5 [PMID 11779855, 12644265, 15486076, 15555623, 15557793, 15703961 and 99 more]; SLC22A6 [PMID 11005569, 11532860, 12388633, 15251863, 15496291, 15804060 and 22 more]; SLC22A7 [PMID 12065749, 15901346, 16006492, 17273750, 18483502, 19723537 and 2 more]; SLC22A8 [PMID 10224140, 15251863, 15319347, 16006492, 16098483, 16291876 and 10 more]; SLC22A9 [PMID 11005569, 11532860, 12388633, 15804060, 15812552, 16184425 and 4 more]; SLC23A1 [PMID 16867262, 17301063, 20519558, 22678527, 23711929]; SLC23A2 [PMID 16867262, 17301063, 22678527, 23711929]; SLC28A1 [PMID 8700147, 8713072, 9124315, 27374097]; SLC29A1 [PMID 9353301, 9396714, 10366666, 11085929, 11179696, 11570579 and 16 more]; SLC29A2 [PMID 9353301, 9396714, 10366666, 11085929, 11570579, 16469385 and 1 more]; SLC29A4 [PMID 11779855, 15198987, 15555623, 15557793, 15703961, 15799720 and 112 more]; SLC2A1 [PMID 2173694, 10477740, 11146441, 11304686, 11739184, 12148893 and 99 more]; SLC30A1 [PMID 16472982, 16799065, 18615482, 19887557, 29115570]; SLC30A10 [PMID 22926781, 24576911, 26628504, 28860195, 29115570]; SLC30A2 [PMID 16472982, 16799065, 17065149, 17126599, 17349999, 19494234 and 3 more]; SLC30A3 [PMID 16472982, 16799065, 17349999, 19887557, 29115570]; SLC30A5 [PMID 16472982, 16799065, 17234632, 19887557, 29115570]; SLC30A8 [PMID 16472982, 16799065, 16984975, 19887557, 29115570]; SLC31A1 [PMID 12565868, 14727531, 15315938, 15496615, 15634647, 15996812 and 103 more]; SLC31A2 [PMID 23793354, 24522273, 29115570]; SLC39A1 [PMID 11301334, 12888280, 14525987, 15322118, 16472982, 16799065 and 4 more].
CASP3 has its state changed by SLC39A14 [PMID 16785314, 16809017, 19442655, 20153348, 23741317, 24576911 and 21 more]; SLC39A2 [PMID 12140745, 18385089, 18594523, 24036456]; SLC39A4 [PMID 12801924, 14709598, 15322118, 16472982, 16799065, 17126599 and 3 more]; SLC39A6 [PMID 12839489, 16472982, 16799065, 17126599, 18272141, 19887557 and 1 more]; SLC39A8 [PMID 16264267, 16472982, 16478757, 16597613, 16785314, 16799065 and 50 more]; SLC3A2 [PMID 28786956, 29115570]; SLC40A1 [PMID 22178646, 29115570]; SLC45A4 [PMID 9989825, 10936186, 12672908, 14505808, 14753751, 15242773 and 34 more]; SLC46A1 [PMID 18483502, 21879757, 23836430]; SLC47A1 [PMID 16785314, 16809017, 18037221, 19172157, 19442655, 19466539 and 51 more]; SLC47A2 [PMID 16785314, 16809017, 18037221, 19442655, 19466539, 20153348 and 50 more]; SLC4A7 [PMID 17687451, 29115570, 30738203, 33242459, 35300571, 37397918]; SLC51A [PMID 15767249, 16322111, 32294204]; SLC51B [PMID 15767249, 16322111, 32294204]; SLC5A1 [PMID 17309078, 18004065, 22524206, 23453443, 23927891, 24349266 and 8 more]; SLC6A2 [PMID 18037221, 19466539, 20600802, 22278385, 23201480, 23997112 and 22 more]; SLC6A3 [PMID 11027249, 11719704, 15198987, 16005927, 17250655, 17603292 and 47 more]; SLC7A11 [PMID 12140745, 16322078, 17263905, 18594523, 21187080, 24036456 and 2 more]; SLC7A7 [PMID 10222263, 11544277, 15126337]; SLC8A1 [PMID 10329968, 20577783, 24068677, 24840272, 29115570, 31943712 and 1 more]; SLC8A3 [PMID 33516933]; SLC9A1 [PMID 11779855, 15555623, 15557793, 15703961, 15799720, 15868924 and 84 more]; SLC9A3 [PMID 21191669, 33516933]; SLC9B2 [PMID 18000046, 33516933]; SLCO1A2 [PMID 12672908, 12874837, 14505808, 14688022, 15583868, 15741050 and 62 more].
CASP3 has its state changed by SLCO1B1 [PMID 12140745, 12672908, 12874837, 14505808, 14674888, 14688022 and 121 more]; SLCO1B3 [PMID 12672908, 12874837, 14505808, 14688022, 15583868, 15705602 and 105 more]; SLCO2A1 [PMID 12672908, 12874837, 14505808, 14688022, 15583868, 15741050 and 53 more]; SLCO2B1 [PMID 12672908, 12874837, 14505808, 14688022, 15583868, 15705602 and 72 more]; SLCO5A1 [PMID 12672908, 12874837, 14505808, 14688022, 15583868, 15741050 and 53 more]; SMAD2 [PMID 23482746]; SMAD3 [PMID 23482746]; SMG1 [PMID 21418860]; SMIM1 [PMID 23720494, 23793354, 29115570]; SMOX [PMID 15843039, 17196791, 17320762, 19596284, 21256123, 23707493 and 7 more]; SNCA [PMID 9989825, 10936186, 12140745, 12672908, 14505808, 14753751 and 77 more]; SND1 [PMID 25940438]; SNHG1 [PMID 30302821]; SNHG12 [PMID 34783303]; SOD1 [PMID 8824885, 9989825, 10222263, 10936186, 12489993, 12672908 and 46 more]; SOD2 [PMID 9989825, 10222263, 10464329, 10936186, 11297530, 11929863 and 95 more]; SOS1-IT1 [PMID 35279586]; SP1 [PMID 16264267, 16478757, 16597613, 16785314, 16809017, 18556457 and 17 more]; SQSTM1 [PMID 38000454]; SRC [PMID 10222263, 15126337, 18296501, 28275691, 30996006, 35385781]; SREBF2 [PMID 16946405, 28057006, 28275691, 33677747, 35385781]; STAT3 [PMID 28430601, 34717917]; STC1 [PMID 19464277, 23660334, 25370841, 26884717]; STIM1 [PMID 24953315, 29115570, 30738203, 33242459, 35300571, 37397918]; STK17A [PMID 19464277, 21489989, 23660334, 26884717].
CASP3 has its state changed by SULT1E1 [PMID 15615701, 19095654, 19347870, 21732360, 24954032, 34318539 and 1 more]; SULT2A1 [PMID 19054763]; TAB2 [PMID 16946128, 20554909, 26472149, 26867688, 27187980, 30698894 and 9 more]; TBC1D1 [PMID 18931681, 24451382]; TF [PMID 1375080, 2308257, 8782865, 11335103, 16988841, 24998637 and 4 more]; TFRC [PMID 17091493, 17101452, 24964743, 27916511, 31678598, 34648132]; TGFB1 [PMID 11260395, 11710721, 12140745, 14732287, 15615701, 16242776 and 21 more]; TH [PMID 10661506, 15198987, 17603292, 19815691, 21310168]; THPO [PMID 19464277, 20523355, 23660334, 26884717]; THRA [PMID 32223187]; TLR4 [PMID 34687491]; TMPRSS6 [PMID 19820698, 19820699, 27916511, 31678598]; TNF [PMID 1515551, 1993070, 7532385, 7534305, 7956951, 9176145 and 164 more]; TNFRSF10A [PMID 17437844]; TNFRSF10B [PMID 17510429, 21362627, 26544897, 34999051]; TNFSF10 [PMID 10779637, 11750847, 12203115, 12414664, 15120327, 15282376 and 58 more]; TP53 [PMID 12140745, 12851490, 12967322, 15059885, 15880691, 16614167 and 21 more]; TP73 [PMID 21801448, 28978663]; TRAF2 [PMID 32238696]; TRAP1 [PMID 15198987, 16927372, 17603292, 17853063, 19464277, 22319455 and 2 more]; TRPC1 [PMID 24953315, 29115570, 30738203, 33242459, 35300571, 37397918]; TRPM7 [PMID 16472982, 16785314, 16799065, 16809017, 19442655, 19887557 and 23 more]; TRPV1 [PMID 16946128, 20554909, 26472149, 26599707, 26867688, 27187980 and 10 more]; TRPV5 [PMID 16472982, 16785314, 16799065, 16809017, 19442655, 19887557 and 22 more]; TRPV6 [PMID 16472982, 16785314, 16799065, 16809017, 19442655, 19887557 and 23 more].
CASP3 has its state changed by TSC2 [PMID 31676321]; TTPA [PMID 10896705, 15300460, 19566498, 35511042]; TXN [PMID 17654042, 19464277, 20812253, 23660334, 26884717, 36812960]; TXNIP [PMID 34318539]; TXNRD1 [PMID 19464277, 23660334, 26884717, 29416738]; TYMP [PMID 12565868, 14727531, 15492279]; TYR [PMID 12140745, 18594523, 19464277, 20685355, 23660334, 24036456 and 1 more]; UBE2E2 [PMID 16946128, 20554909, 26472149, 26867688, 27187980, 27281273 and 10 more]; UBE2I [PMID 28275691, 33677747, 35385781]; UCA1 [PMID 36515797]; UCP2 [PMID 12858170, 19464277, 23660334, 26884717]; UGT2B15 [PMID 31745603, 33113465]; UROD [PMID 19464277, 21270338, 23660334, 26884717]; USP39 [PMID 19464277, 23660334, 26884717, 34822033]; USP7 [PMID 32802178]; VDAC1 [PMID 19464277, 23660334, 26884717, 32546528]; VDAC2 [PMID 19464277, 23660334, 26884717, 32546528]; VDR [PMID 15198987, 16051694, 17603292, 19515364, 20692022, 23433214 and 13 more]; VEGFA [PMID 9989825, 10936186, 12672908, 12855698, 14505808, 14753751 and 41 more]; VIP [PMID 19926922, 23482746]; VMP1 [PMID 30985881]; VPS26A [PMID 16946128, 20554909, 26472149, 26867688, 27187980, 27281273 and 10 more]; WNT7A [PMID 25174399]; XAF1 [PMID 28507149]; XBP1 [PMID 19464277, 21138464, 23660334, 25568320, 26884717].
CASP3 has its state changed by XDH [PMID 10222263, 15126337, 19158351, 19464277, 20888885, 23660334 and 1 more]; XIAP [PMID 8700869, 9390557, 9922454, 10206961, 12011067, 15573119 and 2 more]; XPC [PMID 16946128, 20554909, 26472149, 26655675, 26867688, 27187980 and 10 more]; YAP1 [PMID 20947521]; YWHAZ [PMID 17309078, 18004065, 22524206, 23453443, 24349266, 24451382 and 8 more]; ZFAND2A [PMID 31540997].
CASP3 is affected by (+)-(S)-ar-turmerone [PMID 19250610]; (+)-Tetrandrine [PMID 25266202, 26302866, 26822499, 31255635]; (+)-alpha-viniferin [PMID 16158945]; (+)-catechin [PMID 16413414, 20206613, 20347921, 23706674]; (+)-epicatechin-3-O-gallate [PMID 21945981]; (+)-pilocarpine [PMID 19631748, 19927300, 21062633]; (+)-trans-(S)-allethrin [PMID 35511042]; (-)-anisomycin [PMID 17341418, 18241849]; (-)-citrinin [PMID 18767140, 19361540, 21622943, 22564900, 29673704]; (-)-cotinine [PMID 22687995]; (-)-demecolcine [PMID 12530016]; (-)-epigallocatechin 3-gallate [PMID 12672908, 15657356, 15705601, 15764647, 15795422, 15975156 and 7 more]; (-)-gambogic acid [PMID 19084572, 24291039, 24373880]; (-)-matairesinol [PMID 19935713]; (-)-noscapine [PMID 20674069, 22848370]; (20R)-protopanaxadiol [PMID 31805304]; (20S)-ginsenoside Rg3 [PMID 22101440, 26427350, 31916386]; (20S)-ginsenoside Rh2 [PMID 26482938, 32762018]; (24S)-24-hydroxycholesterol [PMID 17873880]; (6aR,11aS,11bR)-10-acetyl-11-hydroxy-7,7-dimethyl-2,6,6a,7,11a,11b-hexahydro-9H-pyrrolo[1',2':2,3]isoindolo[4,5,6-cd]indol-9-one [PMID 12530016]; (E,E)-germacrone [PMID 29655913]; (R)-adrenaline [PMID 10728402, 19135123]; (R)-noradrenaline [PMID 17136323]; (R,R,R)-alpha-tocopherol [PMID 12450566, 14722101, 15095415, 17618090, 17874176, 17936189 and 4 more]; (S)-colchicine [PMID 12576187, 12941380, 15005753, 16478524, 20300959, 20624997 and 3 more].
CASP3 is affected by (S)-naringenin [PMID 16118406, 17716812, 19124070, 22692793, 27838343, 31254498]; (S)-ropivacaine [PMID 15538973, 20194319, 34091999, 36193553]; (Z)-3-(4-iodophenyl)-2-mercaptoacrylic acid [PMID 21368866, 35525317]; (Z)-3-butylidenephthalide [PMID 16987298]; (Z)-ligustilide [PMID 30243965, 31765699]; (aminomethyl)phosphonic acid [PMID 23983455, 26006246]; 1,1,1-Trichloro-2-(o-chlorophenyl)-2-(p-chlorophenyl)ethane [PMID 9860891, 15064155, 26812056, 35122929]; 1,1,1-trichloro-2,2-bis(4-hydroxyphenyl)ethane [PMID 24994688]; 1,2,5,6,9,10-hexabromocyclododecane [PMID 19356805, 22485137, 24780359, 25341744, 27718427, 28849447 and 4 more]; 1,2-dichloroethane [PMID 28973639, 34560092]; 1,4-benzoquinone [PMID 17051661, 20499891, 22960397, 32478940]; 1,4-naphthoquinone [PMID 16699520, 30871965]; 1,4-phenylenediamine [PMID 26784575]; 1-[4,4-bis(4-fluorophenyl)butyl]-4-[4-chloro-3-(trifluoromethyl)phenyl]-4-piperidinol [PMID 35530161]; 1-[4-(1,3-benzodioxol-5-ylmethyl)-1-piperazinyl]-2-(4-chlorophenoxy)ethanone [PMID 22700542]; 1-hydroxy-1-norresistomycin [PMID 29596799]; 10-Hydroxycamptothecin [PMID 12934351]; 12-methyltetradecanoic acid [PMID 12712407]; 15-deoxy-delta(12,14)-prostaglandin J2 [PMID 11785780, 15498850, 16299251, 23973622]; 17alpha-ethynylestradiol [PMID 12387416]; 17beta-estradiol [PMID 9860891, 11335189, 11583108, 11875334, 12387416, 12402979 and 61 more]; 17beta-hydroxy-5alpha-androstan-3-one [PMID 15171712, 27132804]; 2''-galloylhyperin [PMID 28213291]; 2'-deoxycytidine [PMID 9297556, 9403342]; 2'-deoxyguanosine [PMID 9297556, 9403342].
CASP3 is affected by 2,2',4,4',5,5'-hexachlorobiphenyl [PMID 19022289, 19576244, 21291966, 24954032]; 2,2',4,4'-Tetrabromodiphenyl ether [PMID 19022289, 19576244, 25462306, 27060917, 27589474, 32621570]; 2,2,2-tetramine [PMID 11369509, 12963085, 14513838, 22362149]; 2,3,7,8-tetrachlorodibenzodioxine [PMID 15034205, 15313166, 18796159, 20299546, 21215274, 21570461 and 4 more]; 2,3-bis(4-hydroxyphenyl)propionitrile [PMID 17935960, 23857583, 25106122, 28717100, 30017638]; 2,4,5-trichlorophenol [PMID 19766705]; 2,4-diaminobutyric acid [PMID 28634653]; 2,4-dibromophenyl 2,4,6-tribromophenyl ether [PMID 19672399]; 2,5-hexanedione [PMID 21901545]; 2,6-di-tert-butyl-4-methylphenol [PMID 14981915]; 2-(2-amino-3-methoxyphenyl)chromen-4-one [PMID 10733514, 11028503, 12663507, 14536030, 14688022, 14975756 and 35 more]; 2-(3-hydroxyoctyl)-5-oxo-1-pyrrolidineheptanoic acid [PMID 25094029]; 2-Hydroxy-6-(8,11,14-pentadecatrienyl)benzoic acid [PMID 18349320]; 2-amino-2-deoxy-D-galactopyranose [PMID 15565661, 17936189, 26176423]; 2-cyclopenten-1-one [PMID 18383863]; 2-deoxy-D-glucose [PMID 20138251, 20593179, 23041229]; 2-hydroxyethyl methacrylate [PMID 33248029]; 2-methoxy-17beta-estradiol [PMID 23967052, 26011145]; 2-methoxyethanol [PMID 12502240]; 2-methylcholine [PMID 21179406]; 2-pyridylethylamine [PMID 17327230]; 2-tert-butylhydroquinone [PMID 25341683, 26878773, 31423616, 35123993]; 2-trans,6-trans,10-trans-geranylgeranyl diphosphate [PMID 15200425, 16470222, 18766339]; 20-hydroxyecdysone [PMID 29126784, 33878320]; 22-Hydroxycholesterol [PMID 17873880].
CASP3 is affected by 25-hydroxycholesterol [PMID 17873880, 25845326]; 27-Hydroxycholesterol [PMID 17873880]; 28-deoxonimbolide [PMID 21381696]; 3',4',7-trihydroxyisoflavone [PMID 22914566]; 3',5'-cyclic AMP [PMID 12826277]; 3,3',4,4',5-pentachlorobiphenyl [PMID 19022367]; 3,3',4,4'-tetrachlorobiphenyl [PMID 20638727]; 3,3',5,5'-tetrabromobisphenol A [PMID 22485137, 22547355, 24132472, 27592553, 30098271, 30951941 and 1 more]; 3,3',5,5'-tetraiodothyroacetic acid [PMID 35151786]; 3,3',5-triiodo-L-thyronine [PMID 16021636, 32223187]; 3,3'-Dichlorobenzidine [PMID 24604609]; 3,4-methylenedioxymethamphetamine [PMID 24101030]; 3,6-diamino-10-methylacridinium chloride [PMID 30818834]; 3-(4,5-dimethylthiazol-2-yl)-2,5-diphenyltetrazolium bromide [PMID 22401948]; 3-bromopyruvic acid [PMID 24307199]; 3-chloropropane-1,2-diol [PMID 27732882, 28070108, 35149085]; 3-hydroxybutyric acid [PMID 16917840]; 3-isobutyl-1-methyl-7H-xanthine [PMID 28628672]; 3-methyl-3H-imidazo[4,5-f]quinolin-2-amine [PMID 35985368]; 3-methyladenine [PMID 17341480, 18818525, 19116755, 19139269, 20104024, 20929985 and 25 more]; 3-phenoxybenzoic acid [PMID 29945211]; 4'-epidoxorubicin [PMID 14503796, 15996160, 22914566, 23867903, 26335193]; 4,4'-diisothiocyano-trans-stilbene-2,2'-disulfonic acid [PMID 14766669, 18590702, 28343033]; 4,4'-sulfonyldiphenol [PMID 23714657, 30582956, 33749030]; 4,5,6,7-TETRABROMOBENZOTRIAZOLE [PMID 16489027].
CASP3 is affected by 4,7-diphenyl-1,10-phenanthroline 4',4''-disulfonic acid [PMID 20096349]; 4-Nerolidylcatechol [PMID 22372875]; 4-amino-1,8-naphthalimide [PMID 15456408, 18695944, 25499136]; 4-hydroperoxycyclophosphamide [PMID 17434952]; 4-hydroxy-TEMPO [PMID 20153346, 20371263]; 4-hydroxynon-2-enal [PMID 11488593, 16322078, 16337876, 17263905, 17872449, 19326901 and 5 more]; 4-hydroxyphenyl retinamide [PMID 16124896, 16407847, 16675469, 16972258, 17159502, 17273769 and 3 more]; 4-nitro-m-cresol [PMID 22467373, 29307546]; 4-phenylbutyric acid [PMID 24865413, 25870318, 27638906, 29306025, 29981725, 31364909 and 2 more]; 5-Nitro-2-(3-phenylpropylamino)benzoic acid [PMID 21538933]; 5-aminolevulinic acid [PMID 11281435, 17245620, 20426806, 21138480]; 5-aza-2'-deoxycytidine [PMID 17019711, 17283156, 17653094, 18636160, 18649362, 19732952 and 1 more]; 5-azacytidine [PMID 18443271, 19148494]; 5-chloro-7-iodoquinolin-8-ol [PMID 17287498]; 5-fluorouracil [PMID 10568827, 10779637, 10891390, 11300326, 12414664, 12934351 and 44 more]; 5-formyltetrahydrofolic acid [PMID 12934351, 25841994]; 5-methoxypsoralen [PMID 30576070]; 6-chloro-2,3,4,9-tetrahydro-1H-carbazole-1-carboxamide [PMID 24726431, 37436358]; 6-formylpterin [PMID 16019850]; 7,8-diacetoxy-4-methylcoumarin [PMID 19061872]; 7,8-dihydroxycoumarin [PMID 37209277]; 7-ketocholesterol [PMID 12450566, 16934673, 24650663, 25845326]; 7alpha-hydroxycholesterol [PMID 12450566, 16934673]; 8-Br-cAMP [PMID 22079614]; 9,10-anthraquinone [PMID 26915975].
CASP3 is affected by 9,10-phenanthroquinone [PMID 25289770, 29108775]; 9,9-bis(4-hydroxyphenyl)fluorene [PMID 28248286]; 9-Methoxycamptothecin [PMID 23369935]; 9-cis-retinoic acid [PMID 16109544, 16909596]; 9-hydroxycanthin-6-one [PMID 29225138]; ABT-737 [PMID 19010845, 19773376, 20038611, 20104024, 23918355, 30461186 and 3 more]; AH23848 [PMID 19407222]; AICA ribonucleotide [PMID 21906609]; ARV-825 [PMID 26051217]; ATP [PMID 19448140, 24732427]; Aeroplysinin 1 [PMID 27120392]; Aflatoxin G1 [PMID 23907605]; Aloe emodin [PMID 19928967, 22210228]; Alpinetin [PMID 31676321]; Antrocin [PMID 21158420, 36565974]; Aroclor 1254 [PMID 19022367, 24216299, 30578594]; Arsenic [PMID 27838757, 32188015, 32246071, 32802178, 33736254, 35993674]; Arsenic Trioxide [PMID 9734658, 9801394, 10428472, 10477740, 10673743, 10721769 and 203 more]; Asimicin [PMID 29991444]; Aspidin [PMID 23628508]; Atranorin [PMID 22285236, 26969521]; Auriculasin [PMID 30817944]; BAPTA [PMID 19927300, 28181380]; BAY11-7085 [PMID 25845326, 32652169]; BKM120 [PMID 30316766].
CASP3 is affected by Berbamine [PMID 17531122]; Berberrubine [PMID 37142148]; Beta-Solamarine [PMID 17619073, 20647040]; Bisphenol A diglycidyl ether [PMID 12927354, 21769449]; Bisphenol B [PMID 30582956, 30951782, 34186270]; Boron [PMID 23462526]; Bromophos-ethyl [PMID 15064155]; Brusatol [PMID 33465425]; Butylbenzyl phthalate [PMID 11403899, 23220035, 28571686]; C60 fullerene [PMID 18926839, 22108244]; CARBENOXOLONE [PMID 32971237]; CCCP [PMID 29241732]; CD437 [PMID 9343396, 10374879, 10766194, 11423908, 16024638, 16720286]; CDP-choline [PMID 12443983]; CEDRELONE [PMID 31857088]; CGP 52608 [PMID 28238834]; CH-223191 [PMID 31676321, 35123993]; CHIR 99021 [PMID 34687144]; Ca ++ [PMID 10640419, 11054866, 29803841]; Cacalol [PMID 20665104]; Calcimycin [PMID 19837105, 20020783, 25410152]; Calpeptin [PMID 35525317]; Cardamonin [PMID 37268255]; Carnitine [PMID 32478940]; Chalcone analog [PMID 20620131].
CASP3 is affected by Chitosamine [PMID 16850161, 22020377]; Cinobufotalin [PMID 22898211]; Citalopram [PMID 10487422]; Citalopram analog [PMID 10487422]; Clonidine [PMID 28115640]; Copper [PMID 16246896, 16672322, 16962711, 17327230, 18671963, 20931265 and 10 more]; Cryptotanshinone [PMID 26564229, 28600121]; D-gluconic acid [PMID 27017951]; D-mannitol [PMID 10567913, 12011046, 29803612]; D-penicillamine [PMID 12963085, 19722195, 22843330]; DDD [PMID 15064155]; DDE [PMID 15064155, 19545618, 24576310, 26563996, 27589886, 32721735]; DDT [PMID 9860891, 15064155, 15603917, 26139245, 26812056]; Dasatinib [PMID 18550857, 19100678, 19398150, 20570632, 20682659, 29266867 and 1 more]; Dehydroascorbate [PMID 16951922]; Dehydroascorbic Acid [PMID 16951922]; Delta(9)-tetrahydrocannabinol [PMID 16616335, 16818634, 16818650, 17583570, 31730886]; Dendrobine [PMID 36058301]; Destruxin B [PMID 22465936, 23751424, 24434019]; Di-n-hexyl phthalate [PMID 28571686, 33043605]; Di-n-octyl phthalate [PMID 28571686]; Diallyl sulfide [PMID 17647244, 29694836, 34724321]; Dichlofenthion [PMID 15064155]; Dictamnine [PMID 34861243]; Dicyclohexyl phthalate [PMID 28571686, 28717100].
CASP3 is affected by Didecyldimethylammonium [PMID 32763356]; Didymin [PMID 27899290]; Dithiothreitol [PMID 9388267, 9441900, 9706149, 9755104, 10673743, 26124276]; Docetaxel [PMID 15282376, 15331178, 15688368, 15970518, 16361572, 17308071 and 8 more]; EC 3.4.21.4 (trypsin) inhibitor [PMID 19481592]; EPN [PMID 15064155]; EUK-134 [PMID 21647434, 34808100]; Echimidine [PMID 29458164]; Echinocystic acid [PMID 15863893]; Eicosapentaenoic Acid [PMID 19116882, 28920465, 35395232]; Evodiamine [PMID 20005289, 34808100]; FREE Fe [PMID 19620254, 27916511, 30626086, 31678598, 33285147]; Flavonoids analog [PMID 23063593, 24036141, 28811126]; GSK690693 [PMID 30871965]; GW 9662 [PMID 12927354, 20632440, 25448808]; Galactose [PMID 23036742]; Galbanic acid [PMID 31576639]; Galiellalactone [PMID 24631022, 30254184]; Ganoderic acid [PMID 26282491]; Ganoderic acid T [PMID 26282491]; Genipin [PMID 22245672]; Geniposide [PMID 22245672]; Geraniin [PMID 27097871, 28590547]; Gingerenone A [PMID 26242912, 33050000]; Glucosamine [PMID 16850161, 22020377].
CASP3 is affected by Glucose [PMID 17065336, 17309078, 18004065, 18088078, 18973755, 19767878 and 24 more]; Glyphosate [PMID 19105591, 19539684, 22546541, 22634143, 24073338, 29908847 and 7 more]; Gold [PMID 19760634, 22178767, 25846798, 26551149, 27470402, 28433809]; Grifolin [PMID 15949805]; Gyrophoric acid [PMID 22285236]; HT-2 toxin [PMID 19428930]; Heliotrine [PMID 29458164]; Heptachlor epoxide [PMID 15064155]; Honokiol [PMID 15802533, 25106108]; Hydrogen [PMID 26271894]; Icaritin [PMID 22613215]; Ilimaquinone [PMID 24930757]; Inositol [PMID 37863467]; Inostamycin [PMID 9818034]; Iron [PMID 19620254, 27916511, 30626086, 31678598, 33285147]; Isoangustone A [PMID 20229524]; Isoliensinine [PMID 26219228, 26389520]; JBIR-99 [PMID 31433962]; KN-93 [PMID 28025122]; KT 5720 [PMID 20131233]; KU-55933 [PMID 26630137]; Kukoamine B [PMID 26164594]; L-BMAA [PMID 22885173, 27748814, 28634653]; L-arginine [PMID 32135237]; L-ascorbic acid [PMID 12750841, 16124896, 16407847, 16867262, 17166419, 17301063 and 11 more].